A KEGG ortholog group

Pathways
- cGMP-PKG signaling pathway (map04022)
- cAMP signaling pathway (map04024)
- Cardiac muscle contraction (map04260)
- Adrenergic signaling in cardiomyocytes (map04261)
- Insulin secretion (map04911)
- Thyroid hormone synthesis (map04918)
- Thyroid hormone signaling pathway (map04919)
- Aldosterone-regulated sodium reabsorption (map04960)
- Endocrine and other factor-regulated calcium reabsorption (map04961)
- Proximal tubule bicarbonate reclamation (map04964)
- Salivary secretion (map04970)
- Pancreatic secretion (map04972)
- Carbohydrate digestion and absorption (map04973)
- Protein digestion and absorption (map04974)
- Bile secretion (map04976)
- Mineral absorption (map04978)

Diseases
- Hypomagnesemia (H01210)

Functional classification
- KEGG Orthology (KO) > Brite Hierarchies > Protein families: signaling and cellular processes > Transporters
- KEGG Orthology (KO) > Brite Hierarchies > Protein families: signaling and cellular processes > Exosome
- Transporters > Other transporters > Pores ion channels
- Exosome > Exosomal proteins > Exosomal proteins of other body fluids (saliva and urine)

The ortholog described above: sodium/potassium-transporting ATPase subunit gamma (FXYD domain-containing ion transport regulator 2)
KEGG ortholog K01538
Symbol: FXYD2, ATP1G1

Genes in model organisms
- Homo sapiens (human): FXYD2
- Mus musculus (house mouse): Fxyd2
- Rattus norvegicus (rat): Fxyd2
- Danio rerio (zebrafish): fxyd2

Cross-references
- GO: 0005391 0017080
- TC: 1.A.27.2 3.A.3.1

References
- Kim JW et al. Cloning and expression of human cDNA encoding Na+, K(+)-ATPase gamma-subunit. Biochim Biophys Acta 1350:133-5 (1997) PMID:9048881
